Left side:
- 3,7,11,15-tetramethylhexadecanoate [phytanate]: CHEBI:37257; formula C20H39O2, charge -1; SMILES CC(C)CCCC(C)CCCC(C)CCCC(C)CC(=O)[O-]
- NADPH [NADPH(4−)]: CHEBI:57783; formula C21H26N7O17P3, charge -4; SMILES NC(=O)C1=CN([C@@H]2O[C@H](COP(=O)([O-])OP(=O)([O-])OC[C@H]3O[C@@H](n4cnc5c(N)ncnc54)[C@H](OP(=O)([O-])[O-])[C@@H]3O)[C@@H](O)[C@H]2O)C=CC1
- O2 [dioxygen]: CHEBI:15379; formula O2, charge 0; SMILES O=O
- H(+) [hydron]: CHEBI:15378; formula H, charge 1; SMILES [H+]
Right side:
- omega-hydroxy-3,7,11,15-tetramethyl-hexadecanoate [ω-hydroxyphytanate]: CHEBI:83916; formula C20H39O3, charge -1; SMILES CC(CO)CCCC(C)CCCC(C)CCCC(C)CC(=O)[O-]
- NADP(+) [NADP(3−)]: CHEBI:58349; formula C21H25N7O17P3, charge -3; SMILES NC(=O)c1ccc[n+]([C@@H]2O[C@H](COP(=O)([O-])OP(=O)([O-])OC[C@H]3O[C@@H](n4cnc5c(N)ncnc54)[C@H](OP(=O)([O-])[O-])[C@@H]3O)[C@@H](O)[C@H]2O)c1
- H2O [water]: CHEBI:15377; formula H2O, charge 0; SMILES O
Reaction SMILES (left to right): CC(C)CCCC(C)CCCC(C)CCCC(C)CC(=O)[O-].NC(=O)C1=CN([C@@H]2O[C@H](COP(=O)([O-])OP(=O)([O-])OC[C@H]3O[C@@H](N4C=NC5=C4N=CN=C5N)[C@H](OP(=O)([O-])[O-])[C@@H]3O)[C@@H](O)[C@H]2O)C=CC1.O=O.[H+]>>CC(CO)CCCC(C)CCCC(C)CCCC(C)CC(=O)[O-].NC(=O)C1=CC=C[N+]([C@@H]2O[C@H](COP(=O)([O-])OP(=O)([O-])OC[C@H]3O[C@@H](N4C=NC5=C4N=CN=C5N)[C@H](OP(=O)([O-])[O-])[C@@H]3O)[C@@H](O)[C@H]2O)=C1.[H]O[H]
Status: approved, chemically balanced.

Enzymes curated in Swiss-Prot (1 proteins, 1 organisms):
- Mycobacterium tuberculosis (strain ATCC 25618 / H37Rv): cyp124, Methyl-branched lipid omega-hydroxylase (P9WPP3; physiological direction left-to-right; experimental; PMID:19933331)

Literature: PMID:19933331

These participants make up RHEA:43952: 3,7,11,15-tetramethylhexadecanoate + NADPH + O2 + H(+) = omega-hydroxy-3,7,11,15-tetramethyl-hexadecanoate + NADP(+) + H2O
